2-amino-4-ketopentanoate (cpd24394) in ModelSEED biochemistry

formula C5H9NO3, charge 0, mass 131.0; SMILES CC(=O)C[C@@H]([NH3+])C(=O)[O-]; InChIKey QUCHWTCTBHQQDU-SCSAIBSYSA-N

Synonyms: (2R)-2-amino-4-ketopentanoate; (2R)-2-amino-4-oxopentanoate; 2-amino-4-oxopentanoate

MetaCyc CPD-299

Formed in:
- H2O + 2,4-Diaminopentanoate + NAD-P-OR-NOP <=> NH3 + H+ + 2-amino-4-ketopentanoate + NADH-P-OR-NOP (rxn17740, EC 1.4.1.12)
- H2O + 2,4-Diaminopentanoate + NAD(P) <=> NH3 + H+ + 2-amino-4-ketopentanoate + NAD(P)H (rxn27496, EC 1.4.1.12)
- H2O + NADP + 2,4-Diaminopentanoate <=> NADPH + NH3 + H+ + 2-amino-4-ketopentanoate (rxn35674, EC 1.4.1.12)
- H2O + NAD + 2,4-Diaminopentanoate <=> NADH + NH3 + H+ + 2-amino-4-ketopentanoate (rxn35675, EC 1.4.1.12, 1.4.1.26)
Consumed in:
- CoA + 2-amino-4-ketopentanoate <=> Acetyl-CoA + D-Alanine (rxn19080, EC 2.3.1.263)